# iodide peroxidase
EC 1.11.1.8
Class: Oxidoreductases > Acting on a peroxide as acceptor > Peroxidases
Systematic name: iodide:hydrogen-peroxide oxidoreductase
Also called: thyroid peroxidase; iodoperoxidase (heme type); iodide peroxidase-tyrosine iodinase; thyroperoxidase; tyrosine iodinase; TPO; iodinase

[Reaction]
(1) 2 iodide + H2O2 + 2 H+ = diiodine + 2 H2O
(2) [thyroglobulin]-L-tyrosine + iodide + H2O2 = [thyroglobulin]-3-iodo-L-tyrosine + 2 H2O
(3) [thyroglobulin]-3-iodo-L-tyrosine + iodide + H2O2 = [thyroglobulin]-3,5-diiodo-L-tyrosine + 2 H2O
(4) 2 [thyroglobulin]-3,5-diiodo-L-tyrosine + H2O2 = [thyroglobulin]-L-thyroxine + [thyroglobulin]-aminoacrylate + 2 H2O
(5) [thyroglobulin]-3-iodo-L-tyrosine + [thyroglobulin]-3,5-diiodo-L-tyrosine + H2O2 = [thyroglobulin]-3,5,3'-triiodo-L-thyronine + [thyroglobulin]-aminoacrylate + 2 H2O

[Reactions in KEGG]
2 3,5-Diiodo-L-tyrosine + Hydrogen peroxide <=> Thyroxine + Dehydroalanine + 2 H2O (R03208)
Hydroiodic acid + 3-Iodo-L-tyrosine <=> Iodine + L-Tyrosine (R03539)
3-Iodo-L-tyrosine + 3,5-Diiodo-L-tyrosine + Hydrogen peroxide <=> Triiodothyronine + Dehydroalanine + 2 H2O (R03953)
Hydroiodic acid + 3,5-Diiodo-L-tyrosine <=> 3-Iodo-L-tyrosine + Iodine (R03973)
[Thyroglobulin]-L-tyrosine + Iodine <=> [Thyroglobulin]-3-iodo-L-tyrosine + Hydroiodic acid (R08520)
[Thyroglobulin]-3-iodo-L-tyrosine + Iodine <=> [Thyroglobulin]-3,5-diiodo-L-tyrosine + Hydroiodic acid (R08521)
2 Iodide + Hydrogen peroxide + 2 H+ <=> Iodine + 2 H2O (R02810)
2 [Thyroglobulin]-3,5-diiodo-L-tyrosine + Hydrogen peroxide <=> [Thyroglobulin]-L-thyroxine + Thyroglobulin dehydroalanine + 2 H2O (R08523)
[Thyroglobulin]-3,5-diiodo-L-tyrosine + [Thyroglobulin]-3-iodo-L-tyrosine + Hydrogen peroxide <=> Thyroglobulin triiodothyronine + Thyroglobulin dehydroalanine + 2 H2O (R08522)

[Substrates]
iodide; H2O2; H+; [thyroglobulin]-L-tyrosine; [thyroglobulin]-3-iodo-L-tyrosine; [thyroglobulin]-3,5-diiodo-L-tyrosine

[Products]
diiodine; H2O; [thyroglobulin]-3-iodo-L-tyrosine; [thyroglobulin]-3,5-diiodo-L-tyrosine; [thyroglobulin]-L-thyroxine; [thyroglobulin]-aminoacrylate; [thyroglobulin]-3,5,3'-triiodo-L-thyronine

[Pathways]
Tyrosine metabolism (map00350)
Metabolic pathways (map01100)

[Comment]
Thyroid peroxidase catalyses the biosynthesis of the thyroid hormones L-thyroxine and triiodo-L-thyronine. It catalyses both the iodination of tyrosine residues in thyroglobulin (forming mono- and di-iodinated forms) and their coupling to form either L-thyroxine or triiodo-L-thyronine.

[Orthologs]
thyroid peroxidase (TPO, K00431): human TPO

[History]
EC 1.11.1.8 created 1961, modified 2012

[References]
CUNNINGHAM BA and KIRKWOOD S. Enzyme systems concerned with the synthesis of monoiodotyrosine. III. Ion requirements of the soluble system. J Biol Chem 236:485-9 (1961) PMID:13718859
HOSOYA T et al. Peroxidase activity in thyroid gland and partial purification of the enzyme. J Biochem 52:180-9 (1962) PMID:13964156
Coval ML and Taurog A. Purification and iodinating activity of hog thyroid peroxidase. J Biol Chem 242:5510-23 (1967) PMID:12325367
Gavaret JM et al. Thyroid hormone synthesis in thyroglobulin. The mechanism of the coupling reaction. J Biol Chem 256:9167-73 (1981) PMID:7021557
Ohtaki S et al. One- and two-electron oxidations of tyrosine, monoiodotyrosine, and diiodotyrosine catalyzed by hog thyroid peroxidase. J Biol Chem 257:13398-403 (1982) PMID:7142155
Magnusson RP et al. Mechanism of iodide-dependent catalatic activity of thyroid peroxidase and lactoperoxidase. J Biol Chem 259:197-205 (1984) PMID:6706930
Virion A et al. Spectral characteristics and catalytic properties of thyroid peroxidase-H2O2 compounds in the iodination and coupling reactions. Arch Biochem Biophys 242:41-7 (1985) PMID:2996435
Rawitch AB et al. Thyroid peroxidase glycosylation: the location and nature of the N-linked oligosaccharide units in porcine thyroid peroxidase. Arch Biochem Biophys 297:321-7 (1992) PMID:1497352
Sun W and Dunford HB. Kinetics and mechanism of the peroxidase-catalyzed iodination of tyrosine. Biochemistry 32:1324-31 (1993) PMID:8448141
Taurog A et al. Mechanism of simultaneous iodination and coupling catalyzed by thyroid peroxidase. Arch Biochem Biophys 330:24-32 (1996) PMID:8651700
Ruf J and Carayon P. Structural and functional aspects of thyroid peroxidase. Arch Biochem Biophys 445:269-77 (2006) PMID:16098474
